MNXR166791: reaction in the MetaNetX namespace

Reaction: an R-cob(III)alamin (MNXM742419) [side 1] = an R-cob(III)alamin (MNXM742419) [side 2]
Mass and charge balanced. Transport between compartments.

The same reaction in each source database:
- Rhea 32831: an R-cob(III)alamin(in) = an R-cob(III)alamin(out)
